Amplified PDGFR to PLCG-CAMK signaling pathway
KEGG network element N00029, Homo sapiens
Type: Variant

## Definition
PDGFR* -> PLCG -> IP3 -> Ca2+ -> CALM == CAMK

## Steps
Step 1: PDGFR* (PDGFRA*) activates PLCG (PLCG1, PLCG2).
Step 2: PLCG leads to IP3 (D-myo-Inositol 1, 4, 5-trisphosphate).
Step 3: IP3 leads to Ca2+ (Calcium cation).
Step 4: Ca2+ activates CALM (CALM1, CALM2, CALM3).
Step 5: CALM forms a complex with CAMK (CAMK1, CAMK1D, CAMK1G, CAMK2A, CAMK2B, CAMK2D, CAMK2G, CAMK4).

## Variants
- 5156v1 (PDGFR*)  PDGFRA amplification

## Metabolites
- D-myo-Inositol 1,4,5-trisphosphate (C01245)
- Calcium cation (C00076)

## Genes
- PDGFRA; platelet derived growth factor receptor alpha (GeneID 5156)
- PLCG1; phospholipase C gamma 1 (GeneID 5335)
- PLCG2; phospholipase C gamma 2 (GeneID 5336)
- CALM1; calmodulin 1 (GeneID 801)
- CALM2; calmodulin 2 (GeneID 805)
- CALM3; calmodulin 3 (GeneID 808)
- CAMK1; calcium/calmodulin dependent protein kinase I (GeneID 8536)
- CAMK1D; calcium/calmodulin dependent protein kinase ID (GeneID 57118)
- CAMK1G; calcium/calmodulin dependent protein kinase IG (GeneID 57172)
- CAMK2A; calcium/calmodulin dependent protein kinase II alpha (GeneID 815)
- CAMK2B; calcium/calmodulin dependent protein kinase II beta (GeneID 816)
- CAMK2D; calcium/calmodulin dependent protein kinase II delta (GeneID 817)
- CAMK2G; calcium/calmodulin dependent protein kinase II gamma (GeneID 818)
- CAMK4; calcium/calmodulin dependent protein kinase IV (GeneID 814)

## Network maps
- Glioma (nt06273)
- Calcium signaling (cancer) (nt06220)

## Pathways
- Glioma (hsa05214)

## Diseases
- Glioma (H00042)

## References
- Kapoor GS and O'Rourke DM. Mitogenic signaling cascades in glial tumors. Neurosurgery 52:1425-34; discussion 1434-5 (2003) doi:10.1227/01.NEU.0000065135.28143.39
- Khoshyomn S et al. Inhibition of phospholipase C-gamma1 activation blocks glioma cell motility and invasion of fetal rat brain aggregates. Neurosurgery 44:568-77 (1999) doi:10.1097/00006123-199903000-00073
- Westermark B. Platelet-derived growth factor in glioblastoma-driver or biomarker? Ups J Med Sci 119:298-305 (2014) doi:10.3109/03009734.2014.970304
